Curated lipid reactions of one Homo sapiens enzyme (SwissLipids):

- (9Z)-octadecenoyl-CoA + 1,2-di-(9Z-octadecenoyl)-sn-glycerol => 1,2,3-tri-(9Z-octadecenoyl)-sn-glycerol + CoA [RHEA:38220]
- 2-(9Z)-octadecenoylglycerol + (9Z)-octadecenoyl-CoA => 1,2-di-(9Z-octadecenoyl)-sn-glycerol + CoA [RHEA:37912]
- all-trans-retinol + hexadecanoyl-CoA => all-trans-retinyl palmitate + CoA [RHEA:38176]

Together, these records describe DGAT2 (Diacylglycerol O-acyltransferase 2, Q96PD7), Homo sapiens.